Relations of Homo sapiens OR52R1 in Comparative Toxicogenomics Database, through Pathway Commons

OR52R1 is affected by benzo[a]pyrene [PMID 27901495]; cadmium dichloride [PMID 21457566].